katna1 (ZFIN:ZDB-GENE-050522-514)
Organism: Danio rerio
Type: Gene Ontology causal activity model

Annotated activities:
- katna1 acts causally upstream of or within axon extension [mutant phenotype: PMID 20829563]
- katna1 acts causally upstream of or within cytoplasmic microtubule organization [mutant phenotype: PMID 20829563]